DNA protection during starvation protein (dps, b0812, UniProt P0ABT2)

Organism: Escherichia coli K-12 MG1655
EC: 1.16.-.-
Location: Cytoplasm, nucleoid
General function: Inorganic ion transport and metabolism
Specific function: During stationary phase, binds the chromosome non- specifically, forming a highly ordered and stable dps-DNA co- crystal within which chromosomal DNA is condensed and protected from diverse damages. It protects DNA from oxidative damage by sequestering intracellular Fe(2+) ion and storing it in the form of Fe(3+) oxyhydroxide mineral, which can be released after reduction. One hydrogen peroxide oxidizes two Fe(2+) ions, which prevents hydroxyl radical production by the Fenton reaction. Dps also protects the cell from UV and gamma irradiation, iron and copper toxicity, thermal stress and acid and base shocks. Also shows a weak catalase activity

Metabolites
Fe3+; Hydrogen ion; Hydrogen peroxide; Iron; Water

Gene Ontology
Function: binding; catalytic activity; cation binding; ferric iron binding; ion binding; iron ion binding; metal ion binding; oxidoreductase activity; transition metal ion binding
Process: biological regulation; cellular cation homeostasis; cellular di-, tri-valent inorganic cation homeostasis; cellular ion homeostasis; cellular iron ion homeostasis; chemical homeostasis; homeostatic process; ion homeostasis; metabolic process; oxidation reduction; regulation of biological quality; response to stimulus; response to stress

References
PMID 1340475, PMID 7984106, PMID 9278503, PMID 15534364, PMID 8354462, PMID 9546221, PMID 16738553, PMID 12163499, PMID 9298646, PMID 8021175, PMID 15205421, PMID 3027504, PMID 9694902, PMID 8905232, PMID 12950924, PMID 10403254, PMID 12016214